dIMP (cpd03704) in ModelSEED biochemistry

formula C10H11N4O7P, charge -2, mass 331.0; SMILES O=c1[nH]cnc2c1ncn2[C@H]1C[C@H](O)[C@@H](COP(=O)([O-])[O-])O1; InChIKey PHNGFPPXDJJADG-RRKCRQDMSA-L

Synonyms: 2'-Deoxyinosine 5'-monophosphate; 2'-Deoxyinosine 5'-phosphate; 2'-deoxy-5'-O-phosphonatoinosine; 2'-deoxy-5'-inosinic acid; 2'-deoxy-IMP; 2'-deoxyinosine 5'-monophosphate; 2'-deoxyinosine 5'-phosphate; 9-(2-deoxy-5-O-phosphono-beta-D-erythro-pentofuranosyl)-9H-purin-6-ol

KEGG C06196; MetaCyc DIMP; ChEBI 61194; BiGG dimp

Formed in:
- H2O + dITP => PPi + H+ + dIMP (rxn02518, EC 3.6.1.-, 3.6.1.19)
- dIMP [inside] <=> dIMP [outside] (rxn08342)
- ATP + Deoxyinosine <=> ADP + H+ + dIMP (rxn10055)
- H2O + dIDP => Phosphate + H+ + dIMP (rxn40093, EC 3.6.1.64)
Consumed in:
- H2O + dIMP => Phosphate + Deoxyinosine (rxn09010, EC 3.1.3.5)
- H2O + dIMP => HYXN + deoxyribose-5-phosphate (rxn54356)
- Inosine + dIMP <=> IMP + Deoxyinosine (rxn56739)